icosanoate (Homo sapiens): relations recorded in Recon X
The pairs below are inferred automatically from reactions and complexes. Any citations are for those, not for the pair itself.

icosanoate is produced from adenosine 5'-monophosphate [PMID 15292367]; icosanoyl-CoA [PMID 9153233, 10092594, 10578051, 15292367, 16103133, 16940157].
icosanoate is used to produce adenosine 5'-monophosphate [PMID 15292367]; icosanoyl-CoA [PMID 9153233, 10092594, 10578051, 15292367, 16103133, 16940157].
icosanoate reacts with coenzyme A(4-) [PMID 9153233, 10092594, 10578051, 15292367, 16103133, 16940157].